OSGIN2 (Homo sapiens): relations recorded in Comparative Toxicogenomics Database
Pathway Commons computed the links between genes from records about chemicals. Many just mean that two genes share a chemical or a treatment in the cited papers.

OSGIN2 has its expression controlled by NOG [PMID 27188386].
OSGIN2 is affected by (+)-catechin [PMID 24763279]; Lactic Acid [PMID 30851411]; N(alpha)-methyl-L-tryptophan [PMID 31054353]; acrolein [PMID 32699268]; acrylamide [PMID 32763439]; aflatoxin B1 [PMID 19770486, 27153756]; alpha-pinene [PMID 32699268]; aristolochic acid A [PMID 33212167]; benzo[a]pyrene [PMID 26238291, 27901495]; butanal [PMID 26079696]; cadmium atom [PMID 35301059]; cisplatin [PMID 27392435]; cyclosporin A [PMID 20106945, 25562108, 27989131]; dicrotophos [PMID 28302478]; dorsomorphin [PMID 27188386]; doxorubicin [PMID 29803840]; hydrogen peroxide [PMID 20044591]; leflunomide [PMID 28988120]; ozone [PMID 32699268]; quercetin [PMID 21632981]; silver molecular entity [PMID 29698629]; sulforaphane [PMID 31838189]; sunitinib [PMID 31533062]; urethane [PMID 28818685]; valproic acid [PMID 25979313, 26272509, 27188386, 28001369].
OSGIN2 is affected by volatile organic compound [PMID 32699268].